# S
Type: protein
Organism: Severe acute respiratory syndrome coronavirus 2
Identifier: P0DTC2
Protein name: Spike glycoprotein

Targets:
- S (Spike glycoprotein, Severe acute respiratory syndrome coronavirus 2) down-regulates the activity of ACE2 by binding. PMID 32125455
- S (Spike glycoprotein, Severe acute respiratory syndrome coronavirus 2) is a component of CoV2 Spike protein-ACE2 (complex). PMID 32155444
- S (Spike glycoprotein, Severe acute respiratory syndrome coronavirus 2) is a component of CoV2 spike protein-NRP1 (complex). other